MNXR191689: 2-heptyl-4(1H)-quinolone synthase

Reaction: octanoyl-CoA (MNXM1093479) + (2-aminobenzoyl)acetate (MNXM162517) + H(+) (MNXM1) = 2-heptyl-4(1H)-quinolone (MNXM1364574) + CO2 (MNXM13) + CoA (MNXM727276) + H2O (WATER)
Mass and charge balanced.
EC numbers: 2.3.1.230 (2-heptyl-4(1H)-quinolone synthase)

The same reaction in each source database:
- Rhea 50396: (2-aminobenzoyl)acetate + octanoyl-CoA + H(+) = 2-heptyl-4(1H)-quinolone + CO2 + CoA + H2O
- ModelSEED rxn46268: H+ + Octanoyl-CoA + (2-aminobenzoyl)acetate = H2O + CoA + CO2 + 2-heptyl-4(1H)-quinolone
